shy (ZFIN:ZDB-GENE-070117-632)
Organism: Danio rerio
Type: Gene Ontology causal activity model

Annotated activities:
- ZDB-GENE-070117-632 acts causally upstream of or within epithelial cilium movement involved in extracellular fluid movement [mutant phenotype: PMID 17576052]
- ZDB-GENE-070117-632 acts causally upstream of or within determination of left/right symmetry [mutant phenotype: PMID 17576052]
- ZDB-GENE-070117-632 acts causally upstream of or within pronephros development [mutant phenotype: PMID 17576052]
- ZDB-GENE-070117-632 acts causally upstream of or within cilium assembly [mutant phenotype: PMID 17576052]